MNXR162998: Formation of Tiglylglycine

Reaction: (2E)-2-methylbut-2-enoyl-CoA (MNXM1364002) + glycine (MNXM29) = CoA (MNXM727276) + tiglylglycine (MNXM87229)
Mass and charge balanced.
Compounds:
- (2E)-2-methylbut-2-enoyl-CoA (MNXM1364002; chebi:57337), C26H38N7O17P3S, charge -4, SMILES C/C=C(\C)C(=O)SCCNC(=O)CCNC(=O)[C@H](O)C(C)(C)COP(=O)([O-])OP(=O)([O-])OC[C@H]1O[C@@H](N2C=NC3=C2N=CN=C3N)[C@H](O)[C@@H]1OP(=O)([O-])[O-]
- glycine (MNXM29; chebi:57305), C2H5NO2, charge 0, SMILES [NH3+]CC(=O)[O-]
- CoA (MNXM727276; chebi:57287), C21H32N7O16P3S, charge -4, SMILES CC(C)(COP(=O)([O-])OP(=O)([O-])OC[C@H]1O[C@@H](N2C=NC3=C2N=CN=C3N)[C@H](O)[C@@H]1OP(=O)([O-])[O-])[C@@H](O)C(=O)NCCC(=O)NCCS
- tiglylglycine (MNXM87229; chebi:73018), C7H11NO3, charge 0, SMILES C/C=C(\C)C(=O)NCC(=O)O

The same reaction in each source database:
- BiGG TIGGLYc (Formation of Tiglylglycine): Coenzyme A + H+ + Tiglyl Glycine = Glycine + Trans-2-Methylbut-2-enoyl-CoA
- VMH TIGGLYc: 2-methylcrotonoyl-CoA(4-) + Glycine => h + Coenzyme A + Tiglyl Glycine
